Organism: Homo sapiens
Source: UniProt family, family

Members (10):
1. TTL, TTLL11, TTLL12, TTLL13, TTLL2, TTLL4, TTLL5, TTLL6, TTLL7, TTLL9

Category: Tubulin--tyrosine ligase